C-crk adapter molecule crk
KEGG ortholog K04438
Symbol: CRK, CRKII

[Pathways]
- MAPK signaling pathway (map04010)
- ErbB signaling pathway (map04012)
- Rap1 signaling pathway (map04015)
- Chemokine signaling pathway (map04062)
- Efferocytosis (map04148)
- Focal adhesion (map04510)
- Fc gamma R-mediated phagocytosis (map04666)
- Neurotrophin signaling pathway (map04722)
- Regulation of actin cytoskeleton (map04810)
- Insulin signaling pathway (map04910)
- Growth hormone synthesis, secretion and action (map04935)
- Bacterial invasion of epithelial cells (map05100)
- Shigellosis (map05131)
- Yersinia infection (map05135)
- Human cytomegalovirus infection (map05163)
- Human immunodeficiency virus 1 infection (map05170)
- Pathways in cancer (map05200)
- MicroRNAs in cancer (map05206)
- Renal cell carcinoma (map05211)
- Chronic myeloid leukemia (map05220)

[Genes in model organisms]
- Homo sapiens (human): CRK, CRKL
- Mus musculus (house mouse): Crk, Crkl
- Drosophila melanogaster (fruit fly): Crk
- Caenorhabditis elegans (nematode): ced-2
- Rattus norvegicus (rat): Crkl, Crk
- Danio rerio (zebrafish): crk, crkl

[Cross-references]
- GO: 0005070

[References]
- Feller SM. Crk family adaptors-signalling complex formation and biological roles. Oncogene 20:6348-71 (2001) doi:10.1038/sj.onc.1204779
- Matsuda M et al. Two species of human CRK cDNA encode proteins with distinct biological activities. Mol Cell Biol 12:3482-9 (1992) PMID:1630456
